Relations of Homo sapiens MAN1B1 in Comparative Toxicogenomics Database, through Pathway Commons
Gene-to-gene relations here were derived automatically, often by joining two papers through a shared chemical. They need not mean that one gene acts on the other.

MAN1B1 has its expression controlled by INS [PMID 28628672].
MAN1B1 is affected by (+)-catechin [PMID 24763279]; 15-acetyldeoxynivalenol [PMID 23792671]; 2-methylcholine [PMID 21179406]; 3-isobutyl-1-methyl-7H-xanthine [PMID 28628672]; 5-aza-2'-deoxycytidine [PMID 17908484]; Aflatoxin B2 alpha [PMID 30157460]; CD437 [PMID 12958071]; CGP 52608 [PMID 28238834]; Copper [PMID 24690739]; Mercury [PMID 23920476]; Selenium [PMID 19244175]; Vitamin E [PMID 19244175]; acrolein [PMID 32845096]; aristolochic acid A [PMID 33212167]; bisphenol F [PMID 28628672]; bleomycin A5 [PMID 21040473]; cadmium atom [PMID 35301059]; cisplatin [PMID 27392435]; copper(II) sulfate [PMID 19549813]; dexamethasone [PMID 28628672]; diazinon [PMID 22964155]; disulfiram [PMID 24690739]; indometacin [PMID 28628672]; ivermectin [PMID 32959892]; methylmercury compound [PMID 23920476].
MAN1B1 is affected by ozone [PMID 32845096]; sodium arsenite [PMID 29301061]; sunitinib [PMID 31533062]; testosterone [PMID 33359661]; tetrahydropalmatine [PMID 20109541].
MAN1B1 is in a complex with RORA.